Regulated entity: (3S)-3-hydroxy-3-methylglutaryl-CoA(5-)
Type: small molecule
Organism: Homo sapiens
Identifier: ChEBI:43074

Curated causal relations that act on it:
1. HMGCLL1 (3-hydroxy-3-methylglutaryl-CoA lyase, cytoplasmic) down-regulates the quantity of (3S)-3-hydroxy-3-methylglutaryl-CoA(5-) (small molecule) by chemical modification.
  Evidence (PMID 31817290; Homo sapiens): There are three human enzymes with HMG-CoA lyase activity that are able to synthesize ketone bodies in different subcellular compartments. The mitochondrial HMG-CoA lyase was the first to be described, and catalyzes the cleavage of 3-hydroxy-3-methylglutaryl CoA to acetoacetate and acetyl-CoA, the common final step in ketogenesis and leucine catabolism.